Reaction: NADH (MNXM10) + isopimara-7,15-dienal (MNXM734844) = dehydroabietadienol (MNXM738350) + NAD(+) (MNXM8)
Not balanced or not checked.
Compounds:
- NADH (MNXM10; chebi:57945), C21H27N7O14P2, charge -2, SMILES NC(=O)C1=CN([C@@H]2O[C@H](COP(=O)([O-])OP(=O)([O-])OC[C@H]3O[C@@H](N4C=NC5=C4N=CN=C5N)[C@H](O)[C@@H]3O)[C@@H](O)[C@H]2O)C=CC1
- isopimara-7,15-dienal (MNXM734844; chebi:52485), C20H30O, charge 0, SMILES C=C[C@@]1(C)CC[C@H]2C(=CC[C@@H]3[C@]2(C)CCC[C@@]3(C)C=O)C1
- dehydroabietadienol (MNXM738350; metacycM:CPD-8722), C20H30O, charge 0, SMILES CC(C)C1=CC=C2C(=C1)CCC1[C@](C)(CO)CCC[C@]21C
- NAD(+) (MNXM8; chebi:57540), C21H26N7O14P2, charge -1, SMILES NC(=O)C1=CC=C[N+]([C@@H]2O[C@H](COP(=O)([O-])OP(=O)([O-])OC[C@H]3O[C@@H](N4C=NC5=C4N=CN=C5N)[C@H](O)[C@@H]3O)[C@@H](O)[C@H]2O)=C1

The same reaction in each source database:
- ModelSEED: NAD + H+ + dehydroabietadienol = NADH + Isopimaradienal

Names: alcohol dehydrogenase [NAD(P)+]; ALCOHOL-DEHYDROGENASE-NADP+-RXN.c.metaexp.CPD-8722_CPD-8728_NAD_NADH; alcohol dehydrogenase [NAD(P)]; alcohol:NAD(P)+ oxidoreductase; aldehyde reductase (NADPH/NADH); retinal reductase; alcohol dehydrogenase [NAD(P)(+)]
EC numbers: 1.1.1.71 (alcohol dehydrogenase [NAD(P)(+)])
Source identifiers: ModelSEED rxn36291
MetaNetX MNXR181617
